Organism: Cereibacter sphaeroides (strain ATCC 17023 / DSM 158 / JCM 6121 / CCUG 31486 / LMG 2827 / NBRC 12203 / NCIMB 8253 / ATH 2.4.1.) (Rhodobacter sphaeroides)

Sub-pathway: L-isoleucine from 2-oxobutanoate
Step 2 of 4: Ketol-acid reductoisomerase (NADP(+)), gene ilvC (RHOS4_04460), UniProt Q3J5C0, EC 1.1.1.86
  (2R)-2,3-dihydroxy-3-methylbutanoate + NADP(+) = (2S)-2-acetolactate + NADPH + H(+) [RHEA:22068]
  (2R,3R)-2,3-dihydroxy-3-methylpentanoate + NADP(+) = (S)-2-ethyl-2-hydroxy-3-oxobutanoate + NADPH + H(+) [RHEA:13493]
  Cofactors: Mg(2+)
  Function: Involved in the biosynthesis of branched-chain amino acids (BCAA). Catalyzes an alkyl-migration followed by a ketol-acid reduction of (S)-2-acetolactate (S2AL) to yield (R)-2,3-dihydroxy-isovalerate. In the isomerase reaction, S2AL is rearranged via a Mg-dependent methyl migration to produce 3-hydroxy-3-methyl-2-ketobutyrate (HMKB). In the reductase reaction, this 2-ketoacid undergoes a metal-dependent reduction by NADPH to yield (R)-2,3-dihydroxy-isovalerate.
  Evidence for the pathway: by sequence model
Step 3 of 4: Dihydroxy-acid dehydratase, gene ilvD (RHOS4_31220), UniProt Q3IXP4, EC 4.2.1.9
  (2R)-2,3-dihydroxy-3-methylbutanoate => 3-methyl-2-oxobutanoate + H2O [RHEA:24809]
  (2R,3R)-2,3-dihydroxy-3-methylpentanoate => (S)-3-methyl-2-oxopentanoate + H2O [RHEA:27694]
  Cofactors: [2Fe-2S] cluster, Mg(2+)
  Evidence for the pathway: by sequence model

Pathway: L-isoleucine biosynthesis (amino-acid biosynthesis) in Cereibacter sphaeroides (strain ATCC 17023 / DSM 158 / JCM 6121 / CCUG 31486 / LMG 2827 / NBRC 12203 / NCIMB 8253 / ATH 2.4.1.) (Rhodobacter sphaeroides).
